4-methylthio 2-oxobutyrate (cpd00869) in ModelSEED biochemistry

formula C5H7O3S, charge -1, mass 147.0; SMILES CSCCC(=O)C(=O)[O-]; InChIKey SXFSQZDSUWACKX-UHFFFAOYSA-M

Synonyms: 2-Keto-4-methylthiobutyric acid; 2-Oxo-4-methylthiobutanoate; 2-Oxo-4-methylthiobutanoic acid; 2-keto-4-methylthiobutanoate; 2-keto-4-methylthiobutyrate; 2-keto-4-methylthiobutyric acid; 2-keto-methyl-thio-butyrate; 2-ketomethiobutyrate

KEGG C01180; MetaCyc CPD-479; ChEBI 16723; BiGG 2kmb, 4met2obut

Formed in:
- H2O + O2 + L-Methionine => NH3 + H2O2 + 4-methylthio 2-oxobutyrate (rxn00450, EC 1.4.3.2)
- Glyoxalate + L-Methionine <=> Glycine + 4-methylthio 2-oxobutyrate (rxn00454, EC 2.6.1.73)
- Pyruvate + D-Methionine <=> L-Alanine + 4-methylthio 2-oxobutyrate (rxn02153, EC 2.6.1.41)
- O2 + 1,2-dihydroxy-3-keto-5-methylthiopentene => Formate + 2 H+ + 4-methylthio 2-oxobutyrate (rxn05092, EC 1.13.11.54)
- H2O + O2 + 2,3-diketo5-methylthio-1-phosphopentane => Phosphate + Formate + 2 H+ + 4-methylthio 2-oxobutyrate (rxn08348)
- 3 H2O + 2 NAD + 2,3-diketo5-methylthio-1-phosphopentane => 2 NADH + Phosphate + Formate + 4 H+ + 4-methylthio 2-oxobutyrate (rxn08349)
- 3 H2O + 2,3-diketo5-methylthio-1-phosphopentane => Phosphate + Formate + 6 H+ + 4-methylthio 2-oxobutyrate (rxn10075)
- O2 + 1,2-dihydroxy-3-keto-5-methylthiopentene <=> Formate + 4-methylthio 2-oxobutyrate + HCOO- (rxn11023)
- L-Methionine + 4MOP <=> L-Leucine + 4-methylthio 2-oxobutyrate (rxn11346)
- L-Methionine + 3MOP <=> L-Isoleucine + 4-methylthio 2-oxobutyrate (rxn11347)
- L-Methionine + Indolepyruvate <=> L-Tryptophan + 4-methylthio 2-oxobutyrate (rxn11348)
- L-Methionine + 2-Oxo acid <=> 4-methylthio 2-oxobutyrate + L-Amino acid (rxn14382, EC 2.6.1.-, 2.6.1.88)
- L-Methionine + 2-Oxo-carboxylates <=> 4-methylthio 2-oxobutyrate + Amino-Acids-20 (rxn20668, EC 2.6.1.88)
- L-Methionine + 2-Oxo-Acids <=> 4-methylthio 2-oxobutyrate + Amino-Acids-20 (rxn28265, EC 2.6.1.-)
- 4-methylthio 2-oxobutyrate [outside] <=> 4-methylthio 2-oxobutyrate [inside] (rxn29353)
- Pyruvate + L-Methionine <=> L-Alanine + 4-methylthio 2-oxobutyrate (rxn37695, EC 2.6.1.88)
- L-Methionine + 2-Oxo-5-methylthiopentanoic acid <=> 4-methylthio 2-oxobutyrate + Homomethionine (rxn37767, EC 2.6.1.-)
- L-Methionine + a 2-oxocarboxylate <=> 4-methylthio 2-oxobutyrate + L-Amino acid (rxn50032)
- NADP + 2-hydroxy-4-methylthiobutanoate <=> NADPH + H+ + 4-methylthio 2-oxobutyrate (rxn55692)
- L-Methionine + 2-Oxobutyrate <=> 4-methylthio 2-oxobutyrate + (S)-2-Aminobutanoate (rxn56025)
- NAD + 2-hydroxy-4-methylthiobutanoate <=> NADH + H+ + 4-methylthio 2-oxobutyrate (rxn60611)
Consumed in:
- L-Glutamate + 4-methylthio 2-oxobutyrate <=> 2-Oxoglutarate + L-Methionine (rxn05108, EC 2.6.1.5, 2.6.1.57)
- L-Aspartate + 4-methylthio 2-oxobutyrate <=> Oxaloacetate + L-Methionine (rxn09950)
- L-Glutamine + 2 H+ + 4-methylthio 2-oxobutyrate <=> L-Glutamate + L-Methionine (rxn10944)
- L-Phenylalanine + 4-methylthio 2-oxobutyrate <=> L-Methionine + Phenylpyruvate (rxn11200, EC 2.6.1.28)
- L-Tryptophan + 4-methylthio 2-oxobutyrate => L-Methionine + p-hydroxyphenylpyruvate (rxn11204)
- L-Tyrosine + 4-methylthio 2-oxobutyrate <=> L-Methionine + p-hydroxyphenylpyruvate (rxn11208, EC 2.6.1.5)
- H+ + 4-methylthio 2-oxobutyrate => CO2 + MTAL (rxn11345)
- L-Phenylalanine + 4-methylthio 2-oxobutyrate <=> L-Methionine + 2-oxo-3-p-tolylpropanate (rxn13915)
- L-Tyrosine + 4-methylthio 2-oxobutyrate <=> L-Methionine + 3-(4-hydroxyphenyl)-2-oxopropanoate (rxn13916)
- L-Glutamine + 4-methylthio 2-oxobutyrate <=> L-Methionine + 4-carbamoyl-2-oxobutanate (rxn13917)
- H2O + Acetyl-CoA + 4-methylthio 2-oxobutyrate <=> CoA + H+ + 2-(2'-Methylthio)ethylmalate (rxn14004, EC 2.3.3.-)
- 4-methylthio 2-oxobutyrate + Se-Methylselenocysteine <=> L-Methionine + Methylselenopyruvate (rxn16214, EC 2.6.1.-)
- 4-methylthio 2-oxobutyrate + Hydrogen oxide => 2 CO2 + MTTL + Ethylene (rxn22982)
- 4-methylthio 2-oxobutyrate + Donor-H2 <=> Acceptor + 2-hydroxy-4-methylthiobutanoate (rxn25813)
- 4-methylthio 2-oxobutyrate + Amino-Acids-20 <=> L-Methionine + Keto-Acid (rxn28133, EC 2.6.1.5)
- Acetyl-CoA + 4-methylthio 2-oxobutyrate => CoA + 2-(2'-Methylthio)ethylmalate (rxn30806)
- Ornithine + 4-methylthio 2-oxobutyrate <=> L-Methionine + L-Glutamate5-semialdehyde (rxn38905, EC 2.6.1.13)
- L-Glutamine + 4-methylthio 2-oxobutyrate <=> L-Methionine + 2-Oxoglutaramate (rxn41389, EC 2.6.1.ag)
- L-Kynurenine + 4-methylthio 2-oxobutyrate => H2O + L-Methionine + Kynurenate (rxn56659)
- L-Kynurenine + 4-methylthio 2-oxobutyrate <=> L-Methionine + 4-(2-Aminophenyl)-2,4-dioxobutanoate (rxn56660)